Reaction: S-Adenosyl-L-methionine + myo-Inositol <-> S-Adenosyl-L-homocysteine + 1-O-Methyl-myo-inositol (SABIO-RK)

Pisum sativum: inositol 1-methyltransferase (EC 2.1.1.40). Source: Studies on the biosynthesis of cyclitols, XXXIV[l] Purification of myo-inositol 3-methyltransferase from Pisum sativum and of myo-inositol 1-methyltransferase from Vinca minor to homogeneity by affinity chromatography (PMID 1002125).
  myo-Inositol + S-Adenosyl-L-methionine => S-Adenosyl-L-homocysteine + 1-O-Methyl-myo-inositol; tissue seedling
  myo-Inositol + S-Adenosyl-L-methionine => 1-O-Methyl-myo-inositol + S-Adenosyl-L-homocysteine; tissue seedling; pH 7; Km(myo-Inositol) 0.0029 M, concentration(myo-Inositol) 0 to 0.02 M
  myo-Inositol + S-Adenosyl-L-methionine => S-Adenosyl-L-homocysteine + 1-O-Methyl-myo-inositol; tissue seedling; pH 7; Km(S-Adenosyl-L-methionine) 0.0025 M, concentration(myo-Inositol) 0.02 M